RPAP3 (RNA polymerase II associated protein 3)
Signalling relations curated in SPIKE. Organism: Homo sapiens.

- Interacts with: DNAAF10 (IP) [PMID 18538670]; MAP3K3 (IP) [PMID 14743216]